Ortholog: DNA polymerase epsilon subunit 3
KEGG ortholog K02326
Symbol: POLE3
EC: 2.7.7.7

[Pathways]
- DNA replication (map03030)
- ATP-dependent chromatin remodeling (map03082)
- Base excision repair (map03410)
- Nucleotide excision repair (map03420)

[Functional classification]
- KEGG Orthology (KO) > Brite Hierarchies > Protein families: genetic information processing > DNA replication proteins
- KEGG Orthology (KO) > Brite Hierarchies > Protein families: genetic information processing > Chromosome and associated proteins
- KEGG Orthology (KO) > Brite Hierarchies > Protein families: genetic information processing > DNA repair and recombination proteins
- Enzymes > 2. Transferases > 2.7  Transferring phosphorus-containing groups > 2.7.7  Nucleotidyltransferases > 2.7.7.7  DNA-directed DNA polymerase
- DNA replication proteins > Eukaryotic type > DNA Replication Elongation Factors > DNA polymerase epsilon complex
- Chromosome and associated proteins > Eukaryotic type > Chromatin remodeling factors > CHRAC complex
- DNA repair and recombination proteins > Eukaryotic type > SSBR (single strand breaks repair) > BER (base exicision repair) > Long Patch-BER factors > DNA polymerase epsilon complex

[Genes in model organisms]
- Homo sapiens (human): POLE3
- Mus musculus (house mouse): Pole3
- Drosophila melanogaster (fruit fly): Chrac-14
- Caenorhabditis elegans (nematode): T26A5.8
- Saccharomyces cerevisiae (budding yeast): DPB4
- Arabidopsis thaliana (thale cress): NF-YB11
- Rattus norvegicus (rat): Pole3-ps3, Pole3
- Danio rerio (zebrafish): pole3
- Schizosaccharomyces pombe (fission yeast): dpb4
- Oryza sativa japonica (Japanese rice): 4347894

[Cross-references]
- GO: 0003887

[References]
- Shimizu K et al. Fidelity of DNA polymerase epsilon holoenzyme from budding yeast Saccharomyces cerevisiae. J Biol Chem 277:37422-9 (2002) doi:10.1074/jbc.M204476200
- Spiga MG and D'Urso G. Identification and cloning of two putative subunits of DNA polymerase epsilon in fission yeast. Nucleic Acids Res 32:4945-53 (2004) doi:10.1093/nar/gkh811
